methylerythritol phosphate pathway II

15 reactions in ModelSEED biochemistry, ordered through shared intermediates.

1. CTP: 2-C-Methyl-D-erythritol 4-phosphate cytidylyltransferase (rxn03907): CTP + H+ + 2-C-methyl-D-erythritol4-phosphate <=> PPi + 4--cytidine5-diphospho-2-C-methyl-D-erythritol. EC 2.7.7.60; dG'0 -3.0 +/- 0.5 kcal/mol (eQuilibrator)
2. ATP:4-(Cytidine 5'-diphospho)-2-C-methyl-D-erythritol 2-phosphotransferase (rxn03908): ATP + 4--cytidine5-diphospho-2-C-methyl-D-erythritol <=> ADP + H+ + 2-phospho-4--cytidine5-diphospho-2-C-methyl-D-erythritol. EC 2.7.1.148
3. 1-Deoxy-D-xylulose-5-phosphate pyruvate-lyase (carboxylating) (rxn03909): Pyruvate + H+ + Glyceraldehyde3-phosphate <=> CO2 + 1-deoxy-D-xylulose5-phosphate. EC 2.2.1.7; dG'0 -8.1 +/- 1.3 kcal/mol (Group contribution)
4. 1-Deoxy-D-xylulose-5-phosphate isomeroreductase (rxn03958): NADP + 2-C-methyl-D-erythritol4-phosphate <=> NADPH + H+ + 1-deoxy-D-xylulose5-phosphate. EC 1.1.1.267; dG'0 7.2 +/- 0.4 kcal/mol (eQuilibrator)
5. Isopentenyl-diphosphate delta3-delta2-isomerase (rxn00830): Isopentenyldiphosphate <=> DMAPP. EC 5.3.3.2; dG'0 -1.2 +/- 0.0 kcal/mol (openTECR)
6. (E)-4-hydroxy-3-methylbut-2-en-1-yl diphosphate reductase (rxn26478): H2O + DMAPP + NAD-P-OR-NOP <=> H+ + 1-Hydroxy-2-methyl-2-butenyl 4-diphosphate + NADH-P-OR-NOP. EC 1.17.1.2
7. isopentenyl-diphosphate:NAD(P)+ oxidoreductase (rxn04113): NADPH + H+ + 1-Hydroxy-2-methyl-2-butenyl 4-diphosphate => H2O + NADP + Isopentenyldiphosphate. EC 1.17.1.2
8. (E)-4-hydroxy-3-methylbut-2-en-1-yl diphosphate reductase (rxn19954): H2O + Isopentenyldiphosphate + NAD-P-OR-NOP <=> H+ + 1-Hydroxy-2-methyl-2-butenyl 4-diphosphate + NADH-P-OR-NOP. EC 1.17.1.2
9. dimethyallyl diphosphate:NADP+ oxidoreductase (rxn04996): NADPH + H+ + 1-Hydroxy-2-methyl-2-butenyl 4-diphosphate => H2O + NADP + DMAPP. EC 1.17.1.2
10. unnamed reaction (rxn46587): H2O + DMAPP + 2 Oxidized-ferredoxins <=> 2 H+ + 1-Hydroxy-2-methyl-2-butenyl 4-diphosphate + 2 Reduced-ferredoxins
11. R08210 (rxn08352): NADH + H+ + 1-Hydroxy-2-methyl-2-butenyl 4-diphosphate => H2O + NAD + DMAPP. EC 1.17.1.2
12. 2-Phospho-4-(cytidine 5'-diphospho)-2-C-methyl-D-erythritol CMP-lyase (cyclizing) (rxn03910): CMP + 2-C-methyl-D-erythritol2-4-cyclodiphosphate => 2-phospho-4--cytidine5-diphospho-2-C-methyl-D-erythritol. EC 4.6.1.12
13. isopentenyl-diphosphate:NAD+ oxidoreductase (rxn08756): NADH + H+ + 1-Hydroxy-2-methyl-2-butenyl 4-diphosphate => H2O + NAD + Isopentenyldiphosphate. EC 1.17.1.2
14. unnamed reaction (rxn41546): H2O + Isopentenyldiphosphate + 2 Oxidized-ferredoxins <=> 2 H+ + 1-Hydroxy-2-methyl-2-butenyl 4-diphosphate + 2 Reduced-ferredoxins. EC 1.17.7.4
15. (E)-4-hydroxy-3-methylbut-2-enyl-diphosphate synthase (rxn26477): H2O + 1-Hydroxy-2-methyl-2-butenyl 4-diphosphate + 2 Oxidized-ferredoxins <=> H+ + 2-C-methyl-D-erythritol2-4-cyclodiphosphate + 2 Reduced-ferredoxins. EC 1.17.7.1

Classes: Methylerythritol Phosphate Pathways; Isopentenyl Diphosphate Biosynthesis; Hemiterpene Biosynthesis; Terpenoid Biosynthesis; Secondary Metabolite Biosynthesis